Fatty acid elongation in Staphylococcus aureus
Subsystem of Staphylococcus aureus N315 (BioModels MODEL2007150001), a genome-scale metabolic model of Staphylococcus aureus. It holds 23 reactions and 4 genes.
The model assigns no subsystems; reactions are grouped by the KEGG pathway of their KEGG reaction, so a group may be only a fragment of its pathway.

1. (3S)-3-Hydroxyacyl-CoA:NAD+ oxidoreductase (R01778), EC 1.1.1.35, 1.1.1.211
   (3S)-3-Hydroxyacyl-CoA + NAD+ <-> 3-Oxoacyl-CoA + NADH + H+  (cytosol)
   Genes: SA0224
   KEGG R01778

2. (3R)-3-Hydroxyacyl-CoA:NADP+ oxidoreductase (R01779), EC 1.1.1.36
   (3R)-3-Hydroxyacyl-CoA + NADP+ <-> 3-Oxoacyl-CoA + NADPH + H+  (cytosol)
   KEGG R01779

3. Acyl-CoA:acetyl-CoA C-acyltransferase (R00391), EC 2.3.1.16
   Acyl-CoA + Acetyl-CoA <-> CoA + 3-Oxoacyl-CoA  (cytosol)
   Genes: SA0223
   KEGG R00391

4. (S)-3-Hydroxyhexadecanoyl-CoA:NAD+ oxidoreductase (R04737), EC 1.1.1.35, 1.1.1.211
   (S)-3-Hydroxyhexadecanoyl-CoA + NAD+ <-> 3-Oxopalmitoyl-CoA + NADH  (cytosol)
   Genes: SA0224
   KEGG R04737

5. myristoyl-CoA:acetylCoA C-myristoyltransferase (R03991), EC 2.3.1.16, 2.3.1.155
   Tetradecanoyl-CoA + Acetyl-CoA <-> CoA + 3-Oxopalmitoyl-CoA  (cytosol)
   Genes: SA0223
   KEGG R03991

6. (S)-3-Hydroxytetradecanoyl-CoA:NAD+ oxidoreductase (R04739), EC 1.1.1.35, 1.1.1.211
   (S)-3-Hydroxytetradecanoyl-CoA + NAD+ <-> 3-Oxotetradecanoyl-CoA + NADH  (cytosol)
   Genes: SA0224
   KEGG R04739

7. Lauroyl-CoA:acetyl-CoA C-acyltransferase (R03858), EC 2.3.1.16
   Lauroyl-CoA + Acetyl-CoA <-> CoA + 3-Oxotetradecanoyl-CoA  (cytosol)
   Genes: SA0223
   KEGG R03858

8. (S)-3-Hydroxydodecanoyl-CoA:NAD+ oxidoreductase (R04741), EC 1.1.1.35, 1.1.1.211
   (S)-3-Hydroxydodecanoyl-CoA + NAD+ <-> 3-Oxododecanoyl-CoA + NADH  (cytosol)
   Genes: SA0224
   KEGG R04741

9. Decanoyl-CoA:acetyl-CoA C-acyltransferase (R04742), EC 2.3.1.16
   Decanoyl-CoA + Acetyl-CoA <-> CoA + 3-Oxododecanoyl-CoA  (cytosol)
   Genes: SA0223
   KEGG R04742

10. (S)-Hydroxydecanoyl-CoA:NAD+ oxidoreductase (R04743), EC 1.1.1.35, 1.1.1.211
   (S)-Hydroxydecanoyl-CoA + NAD+ <-> 3-Oxodecanoyl-CoA + NADH  (cytosol)
   Genes: SA0224
   KEGG R04743

11. Octanoyl-CoA:acetyl-CoA C-acyltransferase (R03778), EC 2.3.1.16
   Octanoyl-CoA + Acetyl-CoA <-> CoA + 3-Oxodecanoyl-CoA  (cytosol)
   Genes: SA0223
   KEGG R03778

12. (S)-Hydroxyoctanoyl-CoA:NAD+ oxidoreductase (R04745), EC 1.1.1.35, 1.1.1.211
   (S)-3-Hydroxyoctanoyl-CoA + NAD+ <-> 3-Oxooctanoyl-CoA + NADH  (cytosol)
   Genes: SA0224
   KEGG R04745

13. Hexanoyl-CoA:acetyl-CoA C-acyltransferase (R04747), EC 2.3.1.16
   Hexanoyl-CoA + Acetyl-CoA <-> CoA + 3-Oxooctanoyl-CoA  (cytosol)
   Genes: SA0223
   KEGG R04747

14. (S)-Hydroxyhexanoyl-CoA:NAD+ oxidoreductase (R04748), EC 1.1.1.35, 1.1.1.211
   (S)-Hydroxyhexanoyl-CoA + NAD+ <-> 3-Oxohexanoyl-CoA + NADH  (cytosol)
   Genes: SA0224
   KEGG R04748

15. Acetyl-CoA:acetyl-CoA C-acetyltransferase (R01177), EC 2.3.1.9, 2.3.1.16
   Acetyl-CoA + Butanoyl-CoA <-> CoA + 3-Oxohexanoyl-CoA  (cytosol)
   Genes: SA0342 or SA0534 or SA0223
   KEGG R01177

16. acyl-CoA:NADP+ 2-oxidoreductase (R00385), EC 1.3.1.8
   Acyl-CoA + NADP+ <-> 2,3-Dehydroacyl-CoA + NADPH + H+  (cytosol)
   KEGG R00385

17. (3S)-3-Hydroxyacyl-CoA hydro-lyase (R02685), EC 4.2.1.17, 4.2.1.74
   (3S)-3-Hydroxyacyl-CoA <-> trans-2,3-Dehydroacyl-CoA + H2O  (cytosol)
   KEGG R02685

18. (S)-3-Hydroxydodecanoyl-CoA hydro-lyase (R04170), EC 4.2.1.17, 4.2.1.74
   (S)-3-Hydroxydodecanoyl-CoA <-> 2-trans-Dodecenoyl-CoA + H2O  (cytosol)
   KEGG R04170

19. (S)-3-Hydroxyhexadecanoyl-CoA hydro-lyase (R04738), EC 4.2.1.17, 4.2.1.74
   (S)-3-Hydroxyhexadecanoyl-CoA <-> trans-Hexadec-2-enoyl-CoA + H2O  (cytosol)
   KEGG R04738

20. (S)-3-Hydroxytetradecanoyl-CoA hydro-lyase (R04740), EC 4.2.1.17, 4.2.1.74
   (S)-3-Hydroxytetradecanoyl-CoA <-> trans-Tetradec-2-enoyl-CoA + H2O  (cytosol)
   KEGG R04740

21. (S)-Hydroxydecanoyl-CoA hydro-lyase (R04744), EC 4.2.1.17, 4.2.1.74
   (S)-Hydroxydecanoyl-CoA <-> trans-Dec-2-enoyl-CoA + H2O  (cytosol)
   KEGG R04744

22. (S)-Hydroxyoctanoyl-CoA hydro-lyase (R04746), EC 4.2.1.17, 4.2.1.74
   (S)-3-Hydroxyoctanoyl-CoA <-> trans-Oct-2-enoyl-CoA + H2O  (cytosol)
   KEGG R04746

23. (S)-Hydroxyhexanoyl-CoA hydro-lyase (R04749), EC 4.2.1.17, 4.2.1.74
   (S)-Hydroxyhexanoyl-CoA <-> trans-Hex-2-enoyl-CoA + H2O  (cytosol)
   KEGG R04749